S-adenosyl-L-methionine biosynthesis in Streptococcus pneumoniae (strain 70585)

Class: Amino-acid biosynthesis

Sub-pathway: S-adenosyl-L-methionine from L-methionine
Step 1 of 1: S-adenosylmethionine synthase, gene metK (SP70585_0806), UniProt C1C6A5, EC 2.5.1.6
  L-methionine + ATP + H2O = S-adenosyl-L-methionine + phosphate + diphosphate [RHEA:21080]
  Cofactors: Mg(2+), K(+)
  Location: Cytoplasm
  Evidence for the pathway: by sequence model
